Glycan: (Man)1 (Ino-P)1
KEGG glycan G11292

Properties
  Mass: 162.1 (Ino-P)
  Composition: (Man)1 (Ino-P)1

Cross-references
  GlyTouCan: G61491DK

References
  Jennemann R et al. Glycoinositolphosphosphingolipids (basidiolipids) of higher mushrooms. Eur J Biochem 268:1190-205 (2001) PMID:11231270
